RHEA:60288: [histone H3]-N(6),N(6)-dimethyl-lysine(9) N-methyltransferase

Enzyme classification: EC 2.1.1.366, [histone H3]-N(6),N(6)-dimethyl-lysine(9) N-methyltransferase
Equation: N(6),N(6)-dimethyl-L-lysyl(9)-[histone H3] + S-adenosyl-L-methionine = N(6),N(6),N(6)-trimethyl-L-lysyl(9)-[histone H3] + S-adenosyl-L-homocysteine + H(+)
Left side:
- N(6),N(6)-dimethyl-L-lysyl(9)-[histone H3]: GENERIC:15541; reactive part N(6),N(6)-dimethyl-L-lysine residue (CHEBI:61976, position 9)
- S-adenosyl-L-methionine [S-adenosyl-L-methionine zwitterion]: CHEBI:59789; formula C15H23N6O5S, charge 1; SMILES C[S+](CC[C@H]([NH3+])C(=O)[O-])C[C@H]1O[C@@H](n2cnc3c(N)ncnc32)[C@H](O)[C@@H]1O
Right side:
- N(6),N(6),N(6)-trimethyl-L-lysyl(9)-[histone H3]: GENERIC:15538; reactive part N(6),N(6),N(6)-trimethyl-L-lysine residue (CHEBI:61961, position 9)
- S-adenosyl-L-homocysteine [S-adenosyl-L-homocysteine zwitterion]: CHEBI:57856; formula C14H20N6O5S, charge 0; SMILES Nc1ncnc2c1ncn2[C@@H]1O[C@H](CSCC[C@H]([NH3+])C(=O)[O-])[C@@H](O)[C@H]1O
- H(+) [hydron]: CHEBI:15378; formula H, charge 1; SMILES [H+]
Reaction SMILES (left to right): *N[C@@H](CCCC[NH+](C)C)C(*)=O.C[S+](CC[C@H]([NH3+])C(=O)[O-])C[C@H]1O[C@@H](N2C=NC3=C2N=CN=C3N)[C@H](O)[C@@H]1O>>*N[C@@H](CCCC[N+](C)(C)C)C(*)=O.NC1=NC=NC2=C1N=CN2[C@@H]1O[C@H](CSCC[C@H]([NH3+])C(=O)[O-])[C@@H](O)[C@H]1O.[H+]
Status: approved, chemically balanced.
Gene Ontology function: GO:0140947 histone H3K9me2 methyltransferase activity
Cross-references: MetaCyc RXN-20611
Comment: RHEA:60288 part of RHEA:60276
Specific form of: N(6),N(6)-dimethyl-L-lysyl-[histone] + S-adenosyl-L-methionine = N(6),N(6),N(6)-trimethyl-L-lysyl-[histone] + S-adenosyl-L-homocysteine + H(+) (RHEA:21840)

Enzymes curated in Swiss-Prot (28 proteins, 12 organisms):
- Arabidopsis thaliana (Mouse-ear cress): SUVR4, Histone-lysine N-methyltransferase SUVR4 (Q8W595; experimental; PMID:21423664)
- Caenorhabditis elegans: set-25, Histone-lysine N-methyltransferase set-25 (G5EEU2; experimental; PMID:22939621); set-6, Histone-lysine N-methyltransferase set-6 (O17679; experimental; PMID:32103178)
- Homo sapiens (Human): SUV39H1, Histone-lysine N-methyltransferase SUV39H1 (O43463; physiological direction left-to-right; experimental; PMID:10949293, PMID:18004385); SETDB1, Histone-lysine N-methyltransferase SETDB1 (Q15047; physiological direction left-to-right; experimental; PMID:11959841, PMID:14536086); SETDB2, Histone-lysine N-methyltransferase SETDB2 (Q96T68; curator inference; PMID:20404330); SUV39H2, Histone-lysine N-methyltransferase SUV39H2 (Q9H5I1; physiological direction left-to-right; experimental; PMID:10949293); EHMT1, Histone-lysine N-methyltransferase EHMT1 (Q9H9B1; physiological direction left-to-right; by similarity)
- Mus musculus (Mouse): Suv39h1, Histone-lysine N-methyltransferase SUV39H1 (O54864; physiological direction left-to-right; experimental; PMID:10949293, PMID:22939622); Setdb1, Histone-lysine N-methyltransferase SETDB1 (O88974; physiological direction left-to-right; experimental; PMID:11791185, PMID:22939622); Ehmt1, Histone-lysine N-methyltransferase EHMT1 (Q5DW34; physiological direction left-to-right; experimental; PMID:24196706); Setdb2, Histone-lysine N-methyltransferase SETDB2 (Q8C267; by similarity); Suv39h2, Histone-lysine N-methyltransferase SUV39H2 (Q9EQQ0; physiological direction left-to-right; experimental; PMID:11094092, PMID:22939622)
- Schizosaccharomyces pombe (strain 972 / ATCC 24843) (Fission yeast): clr4, Histone-lysine N-methyltransferase, H3 lysine-9 specific (O60016; experimental; PMID:30051891)
- Bos taurus (Bovine): SUV39H1, Histone-lysine N-methyltransferase SUV39H1 (Q2NL30; physiological direction left-to-right; by similarity); SUV39H2, Histone-lysine N-methyltransferase SUV39H2 (Q32PH7; physiological direction left-to-right; by similarity)
- Danio rerio (Zebrafish) (Brachydanio rerio): setdb2, Histone-lysine N-methyltransferase SETDB2 (Q06ZW3; by similarity); setdb1b, Histone-lysine N-methyltransferase SETDB1-B (Q08BR4; physiological direction left-to-right; by similarity); setdb1a, Histone-lysine N-methyltransferase SETDB1-A (Q1L8U8; physiological direction left-to-right; by similarity); suv39h1a, Histone-lysine N-methyltransferase SUV39H1-A (Q6DGD3; physiological direction left-to-right; curator inference; PMID:16980612)
- Gallus gallus (Chicken): SUV39H2, Histone-lysine N-methyltransferase SUV39H2 (Q5F3W5; physiological direction left-to-right; by similarity)
- Macaca fascicularis (Crab-eating macaque) (Cynomolgus monkey): SUV39H2, Histone-lysine N-methyltransferase SUV39H2 (Q4R3E0; physiological direction left-to-right; by similarity)
- Pongo abelii (Sumatran orangutan) (Pongo pygmaeus abelii): SUV39H1, Histone-lysine N-methyltransferase SUV39H1 (Q5RB81; physiological direction left-to-right; by similarity)
- Xenopus laevis (African clawed frog): setdb1, Histone-lysine N-methyltransferase SETDB1 (Q6INA9; physiological direction left-to-right; by similarity); suv39h1, Histone-lysine N-methyltransferase SUV39H1 (Q6NRE8; physiological direction left-to-right; by similarity); setdb2, Histone-lysine N-methyltransferase SETDB2 (Q6YI93; by similarity)
- Xenopus tropicalis (Western clawed frog) (Silurana tropicalis): setdb2, Histone-lysine N-methyltransferase SETDB2 (A4IGY9; by similarity); suv39h2, Histone-lysine N-methyltransferase SUV39H2 (Q28CQ7; physiological direction left-to-right; by similarity)

Literature: PMID:11094092, PMID:11867540, PMID:20084102, PMID:11959841, PMID:12130538, PMID:14633678, PMID:14536086
